# C1b-C2b:*-*:C1c+C2b-C2c+C2b; C1c-C2c:*-*:C1b+C1b+C6a-C1b+C2b+C6a
KEGG reaction class RC02278 (atom-type changes at the reaction centre, the different atoms and the matched atoms)

## Substrate-product pairs
2-n-Propyl-4-pentenoic acid / 2-Propyl-2,4-pentadienoic acid

## Reactions
2-n-Propyl-4-pentenoic acid <=> 2-Propyl-2,4-pentadienoic acid (R08329)

## Pathways
Drug metabolism - cytochrome P450 (rn00982)
